Possible Homo sapiens genes, matched automatically to the figure's text: IRF7, TLR7, TLR8

Caption: Activation of the TLR7/8 pathway by ssRNA viruses (such as SARS‐CoV‐2), RNA‐containing immune complexes, or the dual TLR7/8 agonist R848 is blocked by enpatoran. Downstream cytokines IL‐6 and IFN‐α were used in PD assessments to indirectly assess TLR7/8 occupancy by enpatoran. CR, complement receptor; DC, dendritic cell; FcR, Fc receptor; IFN, interferon; IRF7, interferon regulatory factor 7; IRAK1/4, interleukin receptor‐associated kinases 1 and 4; IL‐6, interleukin‐6; mDCs, MYD88, myeloid differentiation primary response 88; NETosis, neutrophil extracellular trap death; NF‐κB, nuclear factor‐kappa B; PD, pharmacodynamic; ROS, reactive oxygen species; SARS‐CoV‐2, severe acute respiratory syndrome‐coronavirus 2; ssRNA, single‐stranded RNA; TLR7/8, toll‐like receptor 7/8; TNFα, tumor necrosis factor alpha. [Colour figure can be viewed at wileyonlinelibrary.com]
Paper: Applying Modeling and Simulations for Rational Dose Selection of Novel Toll‐Like Receptor 7/8 Inhibitor Enpatoran for Indications of High Medical Need. Lena Klopp‐Schulze, et al. Clin Pharmacol Ther. 2022 Aug;112(2):297-306. PMC9540480, F1
Pathway figure: Applying Modeling and Simulations for Rational Dose Selection of Novel Toll‐Like Receptor 7/8 Inhibitor Enpatoran for Indications of High Medical Need
